Automatic matches of the figure's words to Homo sapiens gene names (unchecked): SUFU, GPR161, BOC, SMO, MTOR

Caption: Genetic and molecular mechanisms conferring resistance to SMO inhibitors. (A) Three distinct mechanisms accounting for SMO inhibitor (SMOi) resistance are displayed: (1) Mutations in SMO itself, (2) genetic loss of downstream pathway repressors such as Suppressor of Fused (SUFU), and (3) genomic amplification of pathway effectors such as GLI2. (B) SMO-independent mechanisms of oncogenic GLI regulation contributing to the development of resistance to SMO inhibitors (for details, see main text).
Paper: Next-Generation Hedgehog/GLI Pathway Inhibitors for Cancer Therapy. Elisabeth Peer, et al. Cancers (Basel). 2019 Apr;11(4):538. PMC6520835, Figure 2
Pathway figure: Genetic and molecular mechanisms conferring resistance to SMO inhibitors
